Regulon: YtrA regulon
Organism: Eubacterium rectale ATCC 33656
Source: RegPrecise 3
Regulator type: Transcription factor
Size: 3 genes in 1 operons
Method: comparative genomics reconstruction; positions are relative to the first gene's start codon
Biological process: Multidrug resistance; Multidrug efflux; Antibiotic resistance
Regulator family: GntR/Others
Regulator locus tag: EUBREC_2290
Regulog: YtrA - Clostridia-3

Regulated operons:
Operon ytrA-ytrB-ytrD
  Site: AGGTGTATCACGTTGGATAGTACACTG at -119 (score 5.2)
  ytrA (EUBREC_2290): Transcriptional regulator, GntR family
  ytrB (EUBREC_2289): ABC-type multidrug transport system, ATPase component
  ytrD (EUBREC_2288): ABC-type transport system, permease component
